Caption: Summary of potential outcomes of ubiquitin recycling. “Traditional Ub cycle”: ubiquitin is attached to a substrate protein either as a monomer (not shown) or as a polymer. Poly-ubiquitin can be removed as a single unit by DUBs, dismantled into mono-ubiquitin, and then reused. “Additional outcomes”: based on our studies in Drosophila from earlier investigations and from this work, unanchored poly-ubiquitin can be reused as a single unit and become attached onto another protein [], or can be degraded ([] and this work). If handled as described thus far, unanchored chains are not detrimental (No Toxicity). However, if the ability of cells to reuse or to ubiquitinate free poly-ubiquitin as described here is hampered, unanchored chain toxicity results from cellular pathway perturbation, as with NF-kB processes evidenced here (Toxicity). Based on our data, this toxicity is reversed by an isoleucine 44 to alanine mutation that disrupts a critical interaction site on ubiquitin.
Paper: Isoleucine 44 Hydrophobic Patch Controls Toxicity of Unanchored, Linear Ubiquitin Chains through NF-κB Signaling. Jessica R. Blount, et al. Cells. 2020 Jun;9(6):1519. PMC7348737, F8
Pathway figure: Summary of potential outcomes of ubiquitin recycling
